3-(2-propenoic acid)-o-benzoquinone (cpd25044) in ModelSEED biochemistry

formula C9H5O4, charge -1, mass 178.0; SMILES O=C([O-])/C=C\C1=CC(=O)C(=O)C=C1; InChIKey QPYQKHOKNCVKGE-RQOWECAXSA-M

Synonyms: (2Z)-3-(3,4-dioxocyclohexa-1,5-dien-1-yl)prop-2-enoate; 3-(prop-2-enoate)-o-benzoquinone

MetaCyc CPD-8094

Formed in:
- O2 + 2 (2Z)-3-(3,4-dihydroxyphenyl)prop-2-enoic acid => 2 H2O + 2 3-(2-propenoic acid)-o-benzoquinone (rxn24821, EC 1.10.3.1)
- 3-(2-propenoic acid)-4,6-hydroxy cyclohexa-2,5-dienone => H2O + 3-(2-propenoic acid)-o-benzoquinone (rxn24823)
- O2 + 2 (2Z)-3-(3,4-dihydroxyphenyl)prop-2-enoic acid => 2 3-(2-propenoic acid)-o-benzoquinone (rxn30952)